Organism: Mycobacterium bovis (strain ATCC BAA-935 / AF2122/97)

Member: o-succinylbenzoate synthase, gene menC (BQ2027_MB0568), UniProt P65426, EC 4.2.1.113
  (1R,6R)-6-hydroxy-2-succinyl-cyclohexa-2,4-diene-1-carboxylate = 2-succinylbenzoate + H2O [RHEA:10196]
  Cofactors: a divalent metal cation
  Function: Converts 2-succinyl-6-hydroxy-2,4-cyclohexadiene-1-carboxylate (SHCHC) to 2-succinylbenzoate (OSB).
  Evidence for the pathway: by sequence model
Member: 2-succinyl-5-enolpyruvyl-6-hydroxy-3-cyclohexene-1-carboxylate synthase, gene menD (BQ2027_MB0570), UniProt Q7U1S4, EC 2.2.1.9
  isochorismate + 2-oxoglutarate + H(+) = 5-enolpyruvoyl-6-hydroxy-2-succinyl-cyclohex-3-ene-1-carboxylate + CO2 [RHEA:25593]
  Cofactors: Mg(2+), Mn(2+), thiamine diphosphate
  Function: Catalyzes the thiamine diphosphate-dependent decarboxylation of 2-oxoglutarate and the subsequent addition of the resulting succinic semialdehyde-thiamine pyrophosphate anion to isochorismate to yield 2-succinyl-5-enolpyruvyl-6-hydroxy-3-cyclohexene-1-carboxylate (SEPHCHC).
  Evidence for the pathway: by sequence model

Sub-pathway: menaquinol from 1,4-dihydroxy-2-naphthoate
Step 1 of 2: 1,4-dihydroxy-2-naphthoate octaprenyltransferase, gene menA (BQ2027_MB0548C), UniProt P65651, EC 2.5.1.74
  an all-trans-polyprenyl diphosphate + 1,4-dihydroxy-2-naphthoate + H(+) = a 2-demethylmenaquinol + CO2 + diphosphate [RHEA:26478]
  Location: Cell membrane; Multi-pass membrane protein
  Evidence for the pathway: by sequence model
Step 2 of 2: Demethylmenaquinone methyltransferase, gene menG (BQ2027_MB0573), UniProt P0A639, EC 2.1.1.163
  a 2-demethylmenaquinol + S-adenosyl-L-methionine = a menaquinol + S-adenosyl-L-homocysteine + H(+) [RHEA:42640]
  Function: Methyltransferase required for the conversion of demethylmenaquinol (DMKH2) to menaquinol (MKH2).
  Evidence for the pathway: by sequence model

Pathway: menaquinone biosynthesis (quinol/quinone metabolism) in Mycobacterium bovis (strain ATCC BAA-935 / AF2122/97).
